Organism: Homo sapiens

Subunits
Dual specificity mitogen-activated protein kinase kinase 1 (MAP2K1, UniProt Q02750), EC 2.7.12.2. Dual specificity protein kinase which acts as an essential component of the MAP kinase signal transduction pathway. Binding of extracellular ligands such as growth factors, cytokines and hormones to their cell-surface receptors activates RAS and this initiates RAF1 activation. RAF1 then further activates the dual-specificity protein kinases MAP2K1/MEK1 and MAP2K2/MEK2. Both MAP2K1/MEK1 and MAP2K2/MEK2 function specifically in the MAPK/ERK cascade, and catalyze the concomitant phosphorylation of a threonine and a tyrosine residue in a Thr-Glu-Tyr sequence located in the extracellular signal-regulated kinases MAPK3/ERK1 and MAPK1/ERK2, leading to their activation and further transduction of the signal within the MAPK/ERK cascade. Depending on the cellular context, this pathway mediates diverse biological functions such as cell growth, adhesion, survival and differentiation, predominantly through the regulation of transcription, metabolism and cytoskeletal rearrangements. One target of the MAPK/ERK cascade is peroxisome proliferator-activated receptor gamma (PPARG), a nuclear receptor that promotes differentiation and apoptosis. MAP2K1/MEK1 has been shown to export PPARG from the nucleus. The MAPK/ERK cascade is also involved in the regulation of endosomal dynamics, including lysosome processing and endosome cycling through the perinuclear recycling compartment (PNRC), as well as in the fragmentation of the Golgi apparatus during mitosis.
RAF proto-oncogene serine/threonine-protein kinase (RAF1, UniProt P04049), EC 2.7.11.1. Involved in the transduction of mitogenic signals from the cell membrane to the nucleus. Part of the Ras-dependent signaling pathway from receptors to the nucleus. Protects cells from apoptosis mediated by STK3
14-3-3 protein epsilon (YWHAE, UniProt P62258). Adapter protein implicated in the regulation of a large spectrum of both general and specialized signaling pathways. Binds to a large number of partners, usually by recognition of a phosphoserine or phosphothreonine motif. Binding generally results in the modulation of the activity of the binding partner.

Enzyme or complex: RAF1-MAP2K1-YWHAE complex